TLE4
Type: protein
Organism: Homo sapiens
Identifier: Q04727
Protein name: Transducin-like enhancer protein 4

Curated causal relations that act on it:
- PHF12 (PHD finger protein 12) up-regulates the activity of TLE4 by binding.
  Evidence (PMID 11390640; Homo sapiens, HEK-293 cell): We have cloned and characterized a new member of the PHD zinc finger family called Pf1 that interacts with two global transcription corepressors: mSin3A and TLE. Pf1 interacts with TLE. The Groucho/TLE proteins are members of an abundant corepressor family, and we hypothesized that Pf1 might interact with TLE family members. Together, these data suggest that in the absence of interactions with mSin3A, Gal4-Pf1 (102–273 L212P/A216P)-dependent repression can be attributed to interaction with endogenous TLE.
- PAX5 (Paired box protein Pax-5) down-regulates the activity of TLE4 by binding.
  Evidence (PMID 10811620; Homo sapiens, SP2/0-AG14 cell): Grg4 efficiently represses the transcriptional activity of Pax5 in an octapeptide-dependent manner. Similar protein interactions resulting in transcriptional repression were also observed between distantly related members of both the Pax2/5/8 and Groucho protein families